Gata5 (MGI:MGI:109497)
Organism: Mus musculus
Type: Gene Ontology causal activity model

Annotated activities:
- Gata5 has DNA-binding transcription factor activity, RNA polymerase II-specific [direct assay: PMID 9119112]
- Gata5 has RNA polymerase II cis-regulatory region sequence-specific DNA binding; input Gata4 [direct assay: PMID 15987774]
- Gata5 acts causally upstream of or within positive regulation of DNA-templated transcription [direct assay: PMID 9119112]
- Gata5 acts causally upstream of or within regulation of DNA-templated transcription [direct assay: PMID 9738004]
- Gata5 acts causally upstream of or within cellular response to BMP stimulus [direct assay: PMID 20501701]
- Gata5 acts causally upstream of or within positive regulation of transcription by RNA polymerase II [sequence orthology: PMID 9566909]
- Gata5 acts causally upstream of or within intestinal epithelial cell differentiation [sequence orthology: PMID 9566909]
- Gata5 has transcription cis-regulatory region binding [sequence orthology: PMID 9566909]
Other statements:
- Gata5 (located in nucleus) [sequence orthology: PMID 9566909]